vcpip1 (ZFIN:ZDB-GENE-070912-613)
Organism: Danio rerio
Type: Gene Ontology causal activity model

Annotated activities:
- vcpip1 acts causally upstream of or within cranial skeletal system development [PMID 28450118]